PLXNA2
Organism: Homo sapiens
Identifier: O75051
Protein name: Plexin-A2

Regulation collected from pathway and interaction resources:
1. SEMA6A (Semaphorin-6A) acts on PLXNA2 [CellChatDB, CellTalkDB, Cellinker, EMBRACE, Fantom5, Ramilowski2015, STRING, connectomeDB2020, iTALK; PMID 27533782, 18327254, 26633812]
2. SEMA6B (Semaphorin-6B) acts on PLXNA2 [CellChatDB, Cellinker, connectomeDB2020; PMID 27533782, 26633812, 25209245]
3. SEMA3A (Semaphorin-3A) activates PLXNA2 [CellTalkDB, EMBRACE, Fantom5, HPMR, Ramilowski2015, SIGNOR, STRING, Wang, connectomeDB2020, iTALK; PMID 10934324, 10679438]
4. FARP2 (FERM, ARHGEF and pleckstrin domain-containing protein 2) acts on PLXNA2 [CellTalkDB, EMBRACE, Fantom5, STRING, iTALK; PMID 32196115]
5. FYN (Tyrosine-protein kinase Fyn) acts on PLXNA2 [PhosphoSite, Sparser; PMID 29091353]
6. SEMA3B (Semaphorin-3B) activates PLXNA2 [SIGNOR; PMID 25335892]
7. SEMA3C (Semaphorin-3C) activates PLXNA2 [SIGNOR; PMID 19666519]
8. SEMA5A (Semaphorin-5A) acts on PLXNA2 [Cellinker; PMID 26633812]
9. GATA6 (Transcription factor GATA-6) induces transcription of PLXNA2 [ReMap, SIGNOR, DoRothEA confidence D; PMID 19666519]
10. GLI1 (Transcription activator GLI1) induces transcription of PLXNA2 [TFactS; PMID 19095649]
11. STAT6 (Signal transducer and activator of transcription 6) regulates transcription of PLXNA2 [PAZAR; PMID 21828071]
12. TP53 (Cellular tumor antigen p53) regulates transcription of PLXNA2 [PAZAR, ReMap, DoRothEA confidence B; PMID 21394211]
13. Phosphorylation at Tyr1605 by FYN [PhosphoSite, Sparser; PMID 29091353]
14. Phosphorylation at Tyr1677 by FYN [PhosphoSite]
15. Binding partners, no direction known: CEMIP [HPRD, SPIKE; PMID 12421765, 17145710]; DHX37 [HPRD, SPIKE; PMID 12421765, 17145710]; FNBP4 [HPRD, SPIKE; PMID 12421765, 17145710]; UBAP2L [HPRD, SPIKE; PMID 12421765, 16713569]

Intercellular roles and location: adhesion, cell adhesion, cell surface, cell surface ligand, extracellular, intracellular, plasma membrane, plasma membrane transmembrane, receptor, transmembrane